Cytochrome P450 2C19 (CYP2C19, UniProt P33261)

Organism: Homo sapiens
Cofactors: Heme
EC: 1.14.13.-; 1.14.13.80; 1.14.13.48; 1.14.13.49

Reactions catalysed
Imipramine + Oxygen + NADH => Desipramine + Water + Formaldehyde + NAD
Cyclophosphamide + Oxygen + NADPH + Hydrogen Ion => 4-Hydroxycyclophosphamide + Water + NADP
Clopidogrel + Oxygen + Water => 2-Oxoclopidogrel + Hydrogen peroxide
2-Oxoclopidogrel => Active Metabolite of Clopidogrel
Methadone => 2-ethyl-1,5-dimethyl-3,3-diphenylpyrrolinium (EDDP)
Citalopram + Oxygen + NADH => N-Desmethylcitalopram + Water + Formaldehyde + NAD
Carbamazepine + Oxygen + NADH + Hydrogen Ion => Carbamazepine-10,11-epoxide + Water + NAD
3-Hydroxycarbamazepine + Oxygen + NADPH + Hydrogen Ion => 2,3-Dihydroxycarbamazepine + Water + NADP
Ibuprofen + Oxygen + NADPH + Hydrogen Ion => 2-Hydroxyibuprofen + Water + NADP
Ibuprofen + Oxygen + NADPH + Hydrogen Ion => 3-Hydroxyibuprofen + Water + NADP
Clomipramine + Oxygen + NADH => Desmethylclomipramine + Formaldehyde + NAD + Water
Doxepin + Oxygen + NADH => N-Desmethyldoxepin + Formaldehyde + NAD + Water
Venlafaxine + Oxygen + NADH => N-Desmethylvenlafaxine + Formaldehyde + NAD + Water
N-Desmethylvenlafaxine + Oxygen + NADH => N,O-Didesmethylvenlafaxine + Formaldehyde + NAD + Water
Venlafaxine + Oxygen + NADH => O-Desmethylvenlafaxine + Formaldehyde + NAD + Water
O-Desmethylvenlafaxine + Oxygen + NADH => N,O-Didesmethylvenlafaxine + Formaldehyde + NAD + Water
Fluoxetine + Oxygen + NADH => Norfluoxetine + Water + Formaldehyde + NAD
Phenytoin + Oxygen + NADPH + Hydrogen Ion => Phenytoin arene-oxide + Water + NADP
Phenytoin arene-oxide + Water => Phenytoin dihydrodiol
Hydroxyphenytoin + Oxygen + NADPH + Hydrogen Ion => Phenytoin catechol + Water + NADP
Ticlopidine + Hydrogen Ion + Oxygen + NADPH => 2-Oxoticlopidine + NADP + Water
2-Oxoticlopidine => UR-4501
Cilostazol => 4-cis-Hydroxy cilostazol
2,2',3,4,4',5,5'-Heptachlorobiphenyl => 2'-Hydroxy-2,2',3,4,4',5,5'-Heptachlorobiphenyl

Function
Responsible for the metabolism of a number of therapeutic agents such as the anticonvulsant drug S-mephenytoin, omeprazole, proguanil, certain barbiturates, diazepam, propranolol, citalopram and imipramine.